Circ-FOXM1 promotes the proliferation, migration and EMT process of osteosarcoma cells through FOXM1-mediated Wnt pathway activation
Circ-FOXM1 promotes the proliferation, migration and EMT process of osteosarcoma cells through FOXM1-mediated Wnt pathway activation. Hao Zhang, et al. J Orthop Surg Res. 2022;17:344. PMC9261067, F7

Graphical abstract. Circ-FOXM1 accelerated OS cell proliferation and migration through sponging miR-320a and miR-320b to upregulate FOXM1 expression and therefore activate Wnt signaling pathway

Text mining of the figure suggests these Homo sapiens genes: MMP2, MMP9, FOXM1, CTNNB1
Text mining of the figure suggests these Mus musculus genes: Myc, Mmp2, Mmp9, Foxm1, Ctnnb1
